CAZyme families acting on xylan;beta-glucan

Family to substrate map curated by dbCAN from CAZy.

CBM22: A xylan binding function has been demonstrated in several cases and affinity with mixed beta-1,3/beta-1,4-glucans in one. In several cases a thermostabilizing effect has also been seen.; acts on xylan,1,3/beta-1,4-glucans
CBM4: Modules of approx. 150 residues found in bacterial enzymes. Binding of these modules has been demonstrated with xylan, beta-1,3-glucan, beta-1,3-1,4-glucan, beta-1,6-glucan and amorphous cellulose but not with crystalline cellulose.; acts on xylan, beta-1,3-glucan, beta-1,3-1,4-glucan, beta-1,6-glucan and amorphous cellulose